# transthyretin
KEGG ortholog K20731
Symbol: TTR

[Pathways]
  map04900 (map04900)
  Thyroid hormone synthesis (map04918)

[Diseases]
  Familial carpal tunnel syndrome (H00798)
  Familial amyloidosis (H00845)
  Euthyroid hyperthyroxinemia (H02893)

[Functional classification]
  KEGG Orthology (KO) > Brite Hierarchies > Protein families: signaling and cellular processes > Transporters
  Transporters > Other transporters > Others

[Genes in model organisms]
  Homo sapiens (human): TTR
  Mus musculus (house mouse): Ttr
  Rattus norvegicus (rat): Ttr
  Danio rerio (zebrafish): ttr

[Cross-references]
  TC: 9.B.35.1.1

[References]
  Dickson PW et al. Rat transthyretin (prealbumin). Molecular cloning, nucleotide sequence, and gene expression in liver and brain. J Biol Chem 260:8214-9 (1985) PMID:3839240
